ModelSEED biochemistry: EC 1.20.2

3 reactions.

H2O + 2 Cytochrome c3+ + Arsenite <=> H+ + 2 Cytochrome c2+ + Arsenate
  arsenite:cytochrome c oxidoreductase, rxn16629; EC 1.20.2.1, 1.20.9.1; KEGG R09787
H2O + Arsenite + 2 Cytochromes-C-Oxidized <=> 3 H+ + Arsenate + 2 Cytochromes-C-Reduced
  arsenite oxidase (ambiguous), rxn23021; EC 1.20.2.1; MetaCyc RXN-12586; also called arsenate reductase (cytochrome c); arsenite:cytochrome c oxidoreductase
3 H+ [inside] + Arsenate [inside] + 2 Cytochromes-C-Reduced [outside] <=> H2O [inside] + Arsenite [inside] + 2 Cytochromes-C-Oxidized [outside]
  unnamed reaction, rxn40617; EC 1.20.2.1; MetaCyc RXN-12586